Curated chemical-gene interactions, Comparative Toxicogenomics Database
Organism: organism not stated

The compound results in increased activity of protein:
- DRD2 (PMID 9777039)

The compound results in decreased activity of protein:
- PRL (PMID 18926768)

The compound results in decreased expression of protein:
- PRL (PMID 2209050)

Interactions in context:
- GNAI2 protein mutant form inhibits the reaction [the compound results in increased activity of ABCB1B promoter] (PMID 9111066)
- the compound binds to and results in decreased activity of DRD2 protein (PMID 11752888, 16803851)
- the compound binds to and results in increased activity of DRD2 protein (PMID 10626749, 10683862, 10721819)

Compound: Bromocriptine (MeSH D001971)
